Regulator: RCOR3 (REST corepressor 3)
Species: Homo sapiens
Database: CollecTRI2
Regulator class: DNA-binding transcription factor
Content: signed links from curated resources and from text mining of abstracts (ExTRI2); counts in brackets are statements of an increase or a decrease

Targets with no sign in the literature, given a positive sign by the database's default rules (1):
- KDM1A (lysine demethylase 1A): ExTRI2; PMID 24843136
